Organism: Homo sapiens

Regulation collected from pathway and interaction resources:
1. HLA-G (HLA class I histocompatibility antigen, alpha chain G) activates [this gene product] [CellTalkDB, Fantom5, HPMR, HPRD, ICELLNET, InnateDB, Ramilowski2015, SIGNOR, Wang, connectomeDB2020, iTALK; PMID 10190900, 26973020, 11955593, 15580655, 17056715, 16487070]
2. SIGLEC6 (Sialic acid-binding Ig-like lectin 6) acts on [this gene product] [Cellinker; PMID 32589946]
3. Signalling regulators without a cited paper, each activates [this gene product]: HLA-A [KEGG, Wang]; HLA-B, HLA-C, HLA-E, HLA-F [Wang]
4. Binding partners, no direction known: FCER1G [HPRD, InnateDB; PMID 15778339, 18292514]; RNF216 [BioGRID, InnateDB, Lit-BM-17; PMID 21270397]

Intercellular roles and location: adhesion, cell adhesion, cell surface, extracellular, intracellular, plasma membrane, plasma membrane transmembrane, receptor, transmembrane

Target: KIR2DL4
Identifier: Q99706
Protein name: Killer cell immunoglobulin-like receptor 2DL4